Organism: Mus musculus
Source: CORUM
Purification: coimmunoprecipitation
Reference: PMID 16832352

Subunits (2):
- Igsf5 (immunoglobulin superfamily, member 5): Immunoglobulin superfamily member 5
- Lnx1 (ligand of numb-protein X 1): E3 ubiquitin-protein ligase LNX

Complex: Lnx1-Jam4 complex
Ligand-of-Numb protein X1 facilitates endocytosis of JAM4 and is involved in transforming growth factor beta-induced redistribution of JAM4 in mammary epithelial cells.
Functions: protein binding; endocytosis
